MNXR171210: reaction in the MetaNetX namespace

Reaction: 4alpha-formyl-ergosta-7,24(24(1))-dien-3beta-ol + 2 Fe(III)-[cytochrome b5] + 2 H2O = 4alpha-hydroxymethyl-ergosta-7,24(24(1))-dien-3beta-ol + 2 Fe(II)-[cytochrome b5] + O2
Not balanced or not checked.
Compounds:
- 4alpha-formyl-ergosta-7,24(24(1))-dien-3beta-ol (MNXM10256; chebi:142849), C29H46O2, charge 0, SMILES C=C(CC[C@@H](C)[C@H]1CC[C@H]2C3=CC[C@H]4[C@H](C=O)[C@@H](O)CC[C@]4(C)[C@H]3CC[C@]12C)C(C)C
- Fe(III)-[cytochrome b5] (MNXM1090126; rheaG:10439)
- H2O (WATER; mnx:WATER), H2O, charge 0, SMILES [H]O[H]
- 4alpha-hydroxymethyl-ergosta-7,24(24(1))-dien-3beta-ol (MNXM10263; chebi:142848), C29H48O2, charge 0, SMILES C=C(CC[C@@H](C)[C@H]1CC[C@H]2C3=CC[C@H]4[C@H](CO)[C@@H](O)CC[C@]4(C)[C@H]3CC[C@]12C)C(C)C
- Fe(II)-[cytochrome b5] (MNXM1090125; rheaG:10438)
- O2 (MNXM735438; chebi:15379), O2, charge 0, SMILES O=O

The same reaction in each source database:
- Rhea 58876: 4alpha-hydroxymethyl-ergosta-7,24(24(1))-dien-3beta-ol + 2 Fe(II)-[cytochrome b5] + O2 + 2 H(+) = 4alpha-formyl-ergosta-7,24(24(1))-dien-3beta-ol + 2 Fe(III)-[cytochrome b5] + 2 H2O
